Reaction: NAD(P) (MNXM137) + cyclohexylamine (MNXM2010) + H2O (WATER) = NAD(P)H (MNXM162231) + NH4(+) (MNXM729302) + cyclohexanone (MNXM835)
Not balanced or not checked.
Compounds:
- NAD(P) (MNXM137; metacycM:NAD-P-OR-NOP), C21H25N7O14P2*, charge -1, SMILES [*]O[C@@H]1[C@H](O)[C@@H](COP(=O)([O-])OP(=O)([O-])OC[C@H]2O[C@@H]([N+]3=CC=CC(C(N)=O)=C3)[C@H](O)[C@@H]2O)O[C@H]1N1C=NC2=C(N)N=CN=C21
- cyclohexylamine (MNXM2010; chebi:42939), C6H14N, charge 1, SMILES [NH3+]C1CCCCC1
- H2O (WATER; mnx:WATER), H2O, charge 0, SMILES [H]O[H]
- NAD(P)H (MNXM162231; metacycM:NADH-P-OR-NOP), C21H26N7O14P2*, charge -2, SMILES [*]O[C@@H]1[C@H](O)[C@@H](COP(=O)([O-])OP(=O)([O-])OC[C@H]2O[C@@H](N3C=CCC(C(N)=O)=C3)[C@H](O)[C@@H]2O)O[C@H]1N1C=NC2=C1N=CN=C2N
- NH4(+) (MNXM729302; chebi:28938), H4N, charge 1, SMILES [H][N+]([H])([H])[H]
- cyclohexanone (MNXM835; chebi:17854), C6H10O, charge 0, SMILES O=C1CCCCC1

The same reaction in each source database:
- MetaCyc: cyclohexylamine + H2O + NAD(P)+ <=> cyclohexanone + ammonia + NAD(P)H + 2 H+

Names: secondary-alkyl amine dehydrogenase [NAD(P)(+)]
EC numbers: 1.4.1.28 (secondary-alkyl amine dehydrogenase [NAD(P)(+)])
Source identifiers: MetaCyc RXN-22960
MetaNetX MNXR199679
